Pathway figure: The Pro metabolic pathway
Paper: Amino Acid Biosynthesis Inhibitors in Tuberculosis Drug Discovery. Michela Guida, et al. Pharmaceutics. 2024 Jun;16(6). PMC11206623, F18
Candidate Homo sapiens genes, from OCR of the figure and alias matching: PTPN5, PYCR1, DECR1, BRCA2, FANCD2, PSEN1, PCSK5, OAT, GNAS, GNAL, WDTC1, ABL2, RERE, ATP8A2

Caption: A schematic representation of the Pro metabolic pathway. The most relevant target is shown in a dotted box
